palmitate biosynthesis II (type II fatty acid synthase)

Source: MetaCyc pathway diagram

Processes:
1. H+ + an acetoacetyl-[acp] + NADPH => NADP+ + a (3R)-3-hydroxybutanoyl-[acp]
   catalysed by: fatty acid synthase, α subunit; YKL055C; 3-oxoacyl-[acyl-carrier-protein] reductase, chloroplastic; fatty acid synthase; Fas
2. a (3R)-3-hydroxybutanoyl-[acp] => H2O + a (2E)-but-2-enoyl-[acp]
   catalysed by: YHR067W [mitochondrion]; Fas; fatty acid synthase; FabZ; fatty acid synthase, β subunit
3. NADH + a (2E)-but-2-enoyl-[acp] + H+ => a butanoyl-[acp] + NAD+
   catalysed by: enoyl-[acyl-carrier-protein] reductase [NADH], chloroplastic; Fas
4. H+ + a butanoyl-[acp] + a malonyl-[acp] => a 3-oxohexanoyl-[acp] + acyl-carrier protein + CO2
   catalysed by: KASI; Fas; YER061C; 3-oxoacyl-[acyl-carrier-protein] synthase I, chloroplastic
5. NADPH + H+ + a 3-oxohexanoyl-[acp] => NADP+ + a (3R)-3-hydroxyhexanoyl-[acp]
   catalysed by: 3-oxoacyl-[acyl-carrier-protein] reductase, chloroplastic; Fas
6. a (3R)-3-hydroxyhexanoyl-[acp] => H2O + a (2E)-hex-2-enoyl-[acp]
   catalysed by: fatty acid synthase; FabZ; Fas; 3-hydroxyacyl-[acp] dehydrase; fatty acid synthase, β subunit
7. H+ + NADH + a (2E)-hex-2-enoyl-[acp] => NAD+ + a hexanoyl-[acp]
   catalysed by: Fas; enoyl-[acyl-carrier-protein] reductase [NADH], chloroplastic
8. H+ + a hexanoyl-[acp] + a malonyl-[acp] => acyl-carrier protein + CO2 + a 3-oxooctanoyl-[acp]
   catalysed by: Fas; 3-oxoacyl-[acyl-carrier-protein] synthase I, chloroplastic; KASI
9. H+ + a 3-oxooctanoyl-[acp] + NADPH => a (3R)-3-hydroxyoctanoyl-[acp] + NADP+
   catalysed by: 3-oxoacyl-[acyl-carrier-protein] reductase, chloroplastic; Fas
10. a (3R)-3-hydroxyoctanoyl-[acp] => H2O + a (2E)-oct-2-enoyl-[acp]
   catalysed by: fatty acid synthase; fatty acid synthase, β subunit; 3-hydroxyacyl-[acp] dehydrase; Fas; FabZ
11. a (2E)-oct-2-enoyl-[acp] + NADH + H+ => NAD+ + an octanoyl-[acp]
   catalysed by: Fas; enoyl-[acyl-carrier-protein] reductase [NADH], chloroplastic
12. an octanoyl-[acp] + a malonyl-[acp] + H+ => acyl-carrier protein + CO2 + a 3-oxodecanoyl-[acp]
   catalysed by: 3-oxoacyl-[acyl-carrier-protein] synthase I, chloroplastic; Fas; KASI
13. H+ + a 3-oxodecanoyl-[acp] + NADPH => NADP+ + a (3R)-3-hydroxydecanoyl-[acp]
   catalysed by: 3-oxoacyl-[acyl-carrier-protein] reductase, chloroplastic; Fas
14. a (3R)-3-hydroxydecanoyl-[acp] => H2O + a (2E)-dec-2-enoyl-[acp]
   catalysed by: fatty acid synthase, β subunit; FabA; FabN; FabZ; fatty acid synthase; 3-hydroxyacyl-[acp] dehydrase; Fas
15. NADH + a (2E)-dec-2-enoyl-[acp] + H+ => a decanoyl-[acp] + NAD+
   catalysed by: enoyl-[acyl-carrier-protein] reductase [NADH], chloroplastic; Fas
16. a malonyl-[acp] + H+ + a decanoyl-[acp] => a 3-oxododecanoyl-[acp] + acyl-carrier protein + CO2
   catalysed by: 3-oxoacyl-[acyl-carrier-protein] synthase I, chloroplastic; KASI; Fas
17. NADPH + H+ + a 3-oxododecanoyl-[acp] => a (3R)-3-hydroxydodecanoyl-[acp] + NADP+
   catalysed by: 3-oxoacyl-[acyl-carrier-protein] reductase, chloroplastic; Fas
18. a (3R)-3-hydroxydodecanoyl-[acp] => H2O + a (2E)-dodec-2-enoyl-[acp]
   catalysed by: Fas; 3-hydroxyacyl-[acp] dehydrase; fatty acid synthase; FabQ; FabZ; fatty acid synthase, β subunit
19. a (2E)-dodec-2-enoyl-[acp] + NADH + H+ => NAD+ + a dodecanoyl-[acp]
   catalysed by: enoyl-[acyl-carrier-protein] reductase [NADH], chloroplastic; Fas
20. H+ + a malonyl-[acp] + a dodecanoyl-[acp] => CO2 + a 3-oxotetradecanoyl-[acp] + acyl-carrier protein
   catalysed by: KASI; 3-oxoacyl-[acyl-carrier-protein] synthase I, chloroplastic; Fas
21. H+ + NADPH + a 3-oxotetradecanoyl-[acp] => NADP+ + a (3R)-3-hydroxytetradecanoyl-[acp]
   catalysed by: 3-oxoacyl-[acyl-carrier-protein] reductase, chloroplastic; Fas
22. a (3R)-3-hydroxytetradecanoyl-[acp] => H2O + a (2E)-tetradec-2-enoyl-[acp]
   catalysed by: fatty acid synthase, β subunit; Fas; fatty acid synthase; 3-hydroxyacyl-[acp] dehydrase; FabZ
23. H+ + a (2E)-tetradec-2-enoyl-[acp] + NADH => NAD+ + a myristoyl-[acp]
   catalysed by: Fas; enoyl-[acyl-carrier-protein] reductase [NADH], chloroplastic
24. a myristoyl-[acp] + H+ + a malonyl-[acp] => a 3-oxohexadecanoyl-[acp] + CO2 + acyl-carrier protein
   catalysed by: 3-oxoacyl-[acyl-carrier-protein] synthase I, chloroplastic; Fas; KASI
25. NADPH + a 3-oxohexadecanoyl-[acp] + H+ => a (3R)-3-hydroxyhexadecanoyl-[acp] + NADP+
   catalysed by: Fas; 3-oxoacyl-[acyl-carrier-protein] reductase, chloroplastic
26. a (3R)-3-hydroxyhexadecanoyl-[acp] => H2O + a (2E)-hexadec-2-enoyl-[acp]
   catalysed by: Fas; FabZ; fatty acid synthase, β subunit; fatty acid synthase
27. H+ + a (2E)-hexadec-2-enoyl-[acp] + NADH => a palmitoyl-[acp] + NAD+
   catalysed by: enoyl-[acyl-carrier-protein] reductase [NADH], chloroplastic; Fas
28. a palmitoyl-[acp] + H2O => H+ + palmitate + acyl-carrier protein
   catalysed by: fatty acid synthase
29. ATP + coenzyme A + palmitate => palmitoyl-CoA + diphosphate + AMP
   catalysed by: long-chain-fatty-acid--CoA ligase 1; FATP-2 [peroxisomal membrane]
30. a dodecanoyl-[acp] + H2O => acyl-carrier protein + laurate + H+
31. ATP + coenzyme A + laurate => AMP + diphosphate + lauroyl-CoA

Identifier: PWY-5971
